Organism: Deinococcus geothermalis (strain DSM 11300 / CIP 105573 / AG-3a)

Sub-pathway: allantoate from (S)-allantoin
Step 1 of 1: Allantoinase, gene allB (Dgeo_2609), UniProt Q1J391, EC 3.5.2.5
  (S)-allantoin + H2O = allantoate + H(+) [RHEA:17029]
  Cofactors: Zn(2+)
  Function: Catalyzes the conversion of allantoin (5-ureidohydantoin) to allantoic acid by hydrolytic cleavage of the five-member hydantoin ring.
  Evidence for the pathway: by sequence model

Pathway: (S)-allantoin degradation (nitrogen metabolism) in Deinococcus geothermalis (strain DSM 11300 / CIP 105573 / AG-3a).
